HHIP
Organism: Homo sapiens

Complexes listed under this subunit:
1. HHIP x2 [PDB; PDB:7pgn, PDB:3ho4, PDB:7pgm, PDB:2wft]